Olfr697 (MGI:MGI:3030531)
Organism: Mus musculus
Type: Gene Ontology causal activity model

Annotated activities:
- Or2ag15 acts causally upstream of or within G protein-coupled receptor signaling pathway [sequence alignment: PMID 14611657]
- Or2ag15 acts causally upstream of or within sensory perception of smell [sequence alignment: PMID 14611657]
- Or2ag15 has olfactory receptor activity [sequence alignment: PMID 14611657]
Other statements:
- Or2ag15 (located in membrane) [sequence alignment: PMID 14611657]